Reaction: D-xylonate + H(+) = D-xylono-1,5-lactone + H2O
Mass and charge balanced.
Compounds:
- D-xylonate (MNXM1105052; chebi:17746), C5H9O6, charge -1, SMILES O=C([O-])[C@H](O)[C@@H](O)[C@H](O)CO
- H(+) (MNXM1; mnx:PROTON), H, charge 1, SMILES [H+]
- D-xylono-1,5-lactone (MNXM1737; chebi:15867), C5H8O5, charge 0, SMILES O=C1OC[C@@H](O)[C@H](O)[C@H]1O
- H2O (WATER; mnx:WATER), H2O, charge 0, SMILES [H]O[H]

The same reaction in each source database:
- KEGG: D-Xylonolactone + H2O <=> D-Xylonate
- MetaCyc: D-xylono-1,5-lactone + H2O => D-xylonate + H+
- Rhea: D-xylono-1,5-lactone + H2O = D-xylonate + H(+)
- ModelSEED: H2O + D-Xylonolactone = H+ + D-xylonate

Names: D-xylono-1,5-lactone lactonohydrolase; D-xylonolactonase; RXN-12246.c; xylono-1,5-lactonase
EC numbers: 3.1.1.-; 3.1.1.110 (xylono-1,5-lactonase); 3.1.1.M11
Source identifiers: KEGG R02427, MetaCyc RXN-12246, Rhea 59328, ModelSEED rxn22685
MetaNetX MNXR147656
